Curated lipid reactions of one Mus musculus enzyme (SwissLipids):

- H2O + ATP + 1,2-diacyl-sn-glycero-3-phospho-L-serine => ADP + 1,2-diacyl-sn-glycero-3-phospho-L-serine + H+ + phosphate [RHEA:38568]

The entry described above is Atp8a1 (Phospholipid-transporting ATPase IA, P70704), Mus musculus.